MNXR117281: ribulosamine 3-kinase

Reaction: H(+) (MNXM1) + N(6)-(3-O-phospho-D-ribulosyl)-L-lysine residue (MNXM21334) + ADP (MNXM40333) = N(6)-D-ribulosyl-L-lysine residue (MNXM21340) + ATP (MNXM3)
Mass and charge balanced.
EC numbers: 2.7.1.172 (protein-ribulosamine 3-kinase)

The same reaction in each source database:
- MetaCyc RXN-12003: a [protein]-N6-D-ribulosyl-L-lysine + ATP => a [protein]-N6-(3-O-phospho-D-ribulosyl)-L-lysine + ADP + H+
- ModelSEED rxn22305 (ribulosamine 3-kinase; ATP:[protein]-N6-D-ribulosyl-L-lysine 3-phosphotransferase; FN3K-RP; FN3K-related protein; Fn3KRP; RXN-12003.c; fructosamine-3-kinase-related protein; ketosamine 3-kinase 2; protein-ribulosamine 3-kinase; ribulosamine/erythrulosamine 3-kinase): ATP + Protein-ribulosamines = ADP + H+ + Protein-phospho-ribulosamines
